A biotransformation pathway from the EAWAG-SOIL package
IR5885 degraded very fast: after 72 hours its amount was near 3% AR. The decline of IR5885 was represented by a first order kinetic. DT50 lab was 12.00 hours, while DT90lab was 39.87 hours. Four degradation compounds were found in soil extracts (S2, S3, S4, and S5). The main degradation compounds were: S2 and S3. The compound S2 reached a maximum value at 16 hours, then it decreased. Its decline was represented by a first order kinetic. DT50lab values was 16.54 hours, while DT90lab values was 54.96 hours. The compound S3 was formed more slowly than the compound S2; it increased till 48 hours, and then started to decrease. The compounds S2 and S3 were identified as IR5885-acid, and 4-chlorobenzoic acid by co-TLC analysis with the corresponding reference standards and by MS.HPLC analysis of soil extracts showed a degradation of S,R diastereoisomer faster than the S,S diastereoisomer of unchanged IR5885 (S1). Also the IR5885-acid S,R diastereoisomer degraded to S3 more quickly than S,S diastereoisomer. The non-extractable radioactivity (bound residue) increased during the incubation period, reaching the maximum values at the last sampling time. The fractionation of organic matter was carried out only at 72 and 96 hours, where the bound residue was higher than 20% AR. Volatile radioactivity, as 14C-CO2, progressively increased during the incubation period reaching a maximum value of 26.96% AR. The mass m balance was always higher than 92% AR.

Pathway: Valifenalate (IR5885) (enviPath, EAWAG-SOIL).